Regulatory module: Module M7: carbohydrate metabolic process
Species: Bacillus subtilis subsp. subtilis str. 168
Database: Abasy Atlas
Enriched processes: carbohydrate metabolic process (GO:0005975, q = 1.1e-02); 'de novo' pyrimidine nucleobase biosynthetic process (GO:0006207, q = 3.3e-02); one-carbon metabolic process (GO:0006730, q = 3.3e-02); response to toxic substance (GO:0009636, q = 3.8e-03); formaldehyde assimilation via ribulose monophosphate cycle (GO:0019647, q = 3.5e-05)
Method: natural decomposition of the regulatory network into locally independent modules

Genes:
- hxlA: 3-hexulose-6-phosphate synthase
- hxlB: 3-hexulose-6-phosphate isomerase
- hxlR: HxlR family transcriptional regulator
